ATRIP: pathway-derived functional interactions
Reactome functional interaction network. Organism: Homo sapiens.

- ATRIP acts on [activation, catalysis] MCM2.
- ATRIP acts on [activation, same complex, shared input] FAAP100, FANCA, FANCB, FANCC, FANCD2, FANCE, FANCF, FANCG, FANCI, FANCL, NBN, UBE2T.
- ATRIP acts on [activation] HES1, MDM2.
- ATRIP acts on [catalysis, same complex, shared input] CDC6, CHEK1, CLSPN.
- ATRIP acts on [catalysis] CDC45, CDC7, DBF4, MCM10, MCM3, MCM4, MCM5, MCM6, MCM7, MCM8, ORC1, ORC2, ORC3, ORC4, ORC5, ORC6, TP53.
- ATRIP acts on and is acted on by [activation, catalysis] CDK2.
- ATRIP is acted on by [activation] CCNA2, YWHAZ.
- ATRIP is acted on by [catalysis] ERCC1, ERCC4.
- ATRIP is functionally linked, without direction, to [same complex, shared input] ATM, BARD1, BLM, BRCA1, BRIP1, CENPS, CENPX, CEP164, DNA2, EXO1, FAAP20, FAAP24, FANCM, HUS1, KAT5, MRE11, RAD1, RAD17, RAD50, RAD51, RAD52, RAD9A, RAD9B, RBBP8, RFC2, RFC3, RFC4, RFC5, RHNO1, RMI1, RMI2, RPA1, RPA2, RPA3, SMARCAL1, TIMELESS, TIPIN, TOP3A, TOPBP1, WRN.
- ATRIP is functionally linked, without direction, to [same complex] ATR.
- ATRIP is functionally linked, without direction, to [shared input] BRCA2, SEM1.